EC 1.1.99.32: L-sorbose 1-dehydrogenase (BRENDA)
Reaction: L-sorbose + acceptor = 1-dehydro-L-sorbose + reduced acceptor
Class: Oxidoreductases > Acting on the CH-OH group of donors > With unknown physiological acceptors
Synonyms: L-sorbose dehydrogenase, PQQ-dependent L-sorbose dehydrogenase, SDH
BRENDA pathways: ascorbate metabolism
MetaCyc pathways: 2-keto-L-gulonate biosynthesis; L-ascorbate biosynthesis III (D-sorbitol pathway)

Sugisawa, T.; Hoshino, T.; Nomura, S.; Fujiwara, A. Isolation and characterization of membrane-bound L-sorbose dehydrogenase from Gluconobacter melanogenus UV10 (1991), Agric. Biol. Chem., 55, 363-370.
Organisms: Gluconobacter oxydans, Gluconobacter oxydans UV10
Protein: enzyme activity is induced by growth on L-sorbose or D-sorbitol as carbon source [Gluconobacter oxydans, Gluconobacter oxydans UV10]
Substrates and products: L-sorbose + 2,6-dichloroindophenol -> L-sorbosone + reduced 2,6-dichloroindophenol [Gluconobacter oxydans, Gluconobacter oxydans UV10]; L-sorbose + phenazine methosulfate -> L-sorbosone + reduced phenazine methosulfate [Gluconobacter oxydans, Gluconobacter oxydans UV10]; enzyme is highly specific for L-sorbose. No substrates are glucose, mannitol, sorbitol, fructose, glycerol, adonitol, erythritol, gluconate, calcium idonate, mannose, maltose, xylose, ethanol, lactose, sucrose, galactose, cellobiose, inositol, arabinose, sodium 2-keto-L-gulonic acid [Gluconobacter oxydans, Gluconobacter oxydans UV10]
Metals and ions: Co2+ (0.8 mM, 18% increase in activity) [Gluconobacter oxydans]; Fe3+ (0.4 mM, 21% increase in activity) [Gluconobacter oxydans]
Activators (+): Triton X-100 (solubilization with Triton X-100 gives 10fold increase in activity compared to solubilization with Tween 80, differential solubilization with Tween 80 + Triton X-100 gives 2fold higher activity than Triton X-100 alone) [Gluconobacter oxydans]; Tween 80 (solubilization with Triton X-100 gives 10fold increase in activity compared to solubilization with Tween 80, differential solubilization with Tween 80 + Triton X-100 gives 2fold higher activity than Triton X-100 alone) [Gluconobacter oxydans]
Inhibitors (-): Cu2+ (0.8 mM, complete loss of activity) [Gluconobacter oxydans]; EDTA (5.2 mM, 13% inhibition) [Gluconobacter oxydans]; iodoacetate (4.2 mM, 34% inhibition) [Gluconobacter oxydans]; Quinine (4.2 mM, 30% inhibition) [Gluconobacter oxydans]; sodium fluoroacetate (9.4 mM, 26% inhibition) [Gluconobacter oxydans]
KM: 100 mM for L-sorbose (electron acceptor 2,6-dichloroindophenol, pH 7.0, 25°C) [Gluconobacter oxydans]
Specific activity: 0.897 µmol/min/mg (pH 7.0, 25°C) [Gluconobacter oxydans]
Localisation: membrane [Gluconobacter oxydans]
Subunits: tetramer (4 * 58000, SDS-PAGE) [Gluconobacter oxydans]
Molecular weight: 58000 Da (4 * 58000, SDS-PAGE) [Gluconobacter oxydans]; 210000 Da (gel filtration) [Gluconobacter oxydans]
pH optimum: 7 [Gluconobacter oxydans]
pH range: 6.5-8 [Gluconobacter oxydans]
Temperature optimum: 48 °C [Gluconobacter oxydans]
pH stability: 5.5 (unstable below) [Gluconobacter oxydans]; 6.5-8 [Gluconobacter oxydans]
Thermal stability: 30 °C (stable up to) [Gluconobacter oxydans]; 46 °C (5 min, 50% loss of activity) [Gluconobacter oxydans]; 65 °C (5 min, 90% loss of activity) [Gluconobacter oxydans]
Storage: rather stable in buffer containing 200 mM sorbose, pH 7.0, below 30°C [Gluconobacter oxydans]
Purification: purification from membrane fraction [Gluconobacter oxydans]
Names used: L-sorbose dehydrogenase [Gluconobacter oxydans]

Zhao, S.; Yao, L.; Su, C.; Wang, T.; Wang, J.; Tang, M.; Yu, Z. Purification and properties of a new l-sorbose dehydrogenase accelerative protein from bacillus megaterium bred by ion-beam implantation (2008), Plasma Sci. Technol., 10, 398-402.
Organisms: Gluconobacter oxydans
Protein: Q47944
Substrates and products: L-sorbose + acceptor -> L-sorbosone + reduced acceptor
Activators (+): L-sorbose dehydrogenase accelerative protein (SAP) (isolated from Bacillus megaterium)
Names used: L-sorbose dehydrogenase

Araki, T.; Nakatsuka, T.; Kobayashi, F.; Watanabe-Ishimaru, E.; Sanada, H.; Tamura, T.; Inagaki, K. Reactivity of sorbose dehydrogenase from Sinorhizobium sp. 97507 for 1,5-anhydro-D-glucitol (2015), Biosci. Biotechnol. Biochem., 79, 1130-1132.
Organisms: Sinorhizobium sp., Sinorhizobium sp. 97507
Substrates and products: 1,5-anhydro-D-glucitol + 2,6-dichlorophenolindophenol -> ? + reduced 2,6-dichlorophenolindophenol (79% activity compared to L-sorbose) [Sinorhizobium sp., Sinorhizobium sp. 97507]; D-galactose + 2,6-dichlorophenolindophenol -> ? + reduced 2,6-dichlorophenolindophenol (1.4% activity compared to L-sorbose) [Sinorhizobium sp., Sinorhizobium sp. 97507]; D-glucose + 2,6-dichlorophenolindophenol -> ? + reduced 2,6-dichlorophenolindophenol (1.0% activity compared to L-sorbose) [Sinorhizobium sp., Sinorhizobium sp. 97507]; L-sorbose + 2,6-dichlorophenolindophenol -> L-sorbosone + reduced 2,6-dichlorophenolindophenol (100% activity) [Sinorhizobium sp., Sinorhizobium sp. 97507]; less than 1% activity with D-fructose, D-cellobiose, 2-deoxy-D-glucose, methyl-beta-D-glucopyranoside, 3-O-methyl-D-glucose, D-glucose 6 phosphate, D-mannose, D-sucrose, D-arabinose, and D-raffinose. No activity with arabitol, D-xylose, and glycerol [Sinorhizobium sp., Sinorhizobium sp. 97507]
KM: 62.4 mM for L-sorbose (at pH 8.5 and 40°C) [Sinorhizobium sp.]; 97.5 mM for 1,5-anhydro-D-glucitol (at pH 8.5 and 40°C) [Sinorhizobium sp.]
kcat: 11.2 s-1 for L-sorbose (at pH 8.5 and 40°C) [Sinorhizobium sp.]; 14.1 s-1 for 1,5-anhydro-D-glucitol (at pH 8.5 and 40°C) [Sinorhizobium sp.]
kcat/KM: 0.15 mM-1 s-1 for 1,5-anhydro-D-glucitol (at pH 8.5 and 40°C) [Sinorhizobium sp.]; 0.18 mM-1 s-1 for L-sorbose (at pH 8.5 and 40°C) [Sinorhizobium sp.]
Localisation: membrane [Sinorhizobium sp.]
Subunits: homodimer (2 * 59000, SDS-PAGE) [Sinorhizobium sp.]
Molecular weight: 59000 Da (2 * 59000, SDS-PAGE) [Sinorhizobium sp.]; 150000 Da (gel filtration) [Sinorhizobium sp.]
pH optimum: 8.5 [Sinorhizobium sp.]
pH range: 5.5-8 (no decrease in activity is observed in the pH range 5.5-8.0) [Sinorhizobium sp.]
Temperature optimum: 40 °C [Sinorhizobium sp.]
Thermal stability: 30-55 °C (the enzyme is stable at temperatures of up to 30°C, and 82% of enzyme activity persists at 35°C. Enzyme activity is almost completely abrogated by a 10 min incubation at 55°C) [Sinorhizobium sp.]
Storage: 4°C, purified enzyme, 2 days, 30% loss of activity [Sinorhizobium sp.]
Cloning: expressed in Escherichia coli BL21(DE3) cells [Sinorhizobium sp.]
Purification: TALON metal affinity resin column chromatography [Sinorhizobium sp.]
Names used: SDH [Sinorhizobium sp.]

Han, X.; Xiong, X.; Jiang, D.; Chen, S.; Huang, E.; Zhang, W.; Liu, X. Crystal structure of L-sorbose dehydrogenase, a pyrroloquinoline quinone-dependent enzyme with homodimeric assembly, from Ketogulonicigenium vulgare (2014), Biotechnol. Lett., 36, 1001-1008.
Organisms: Ketogulonicigenium vulgare, Ketogulonicigenium vulgare Y25
Natural substrates and products: L-sorbose + cytochrome c551 -> L-sorbosone + reduced cytochrome c551 [Ketogulonicigenium vulgare, Ketogulonicigenium vulgare Y25]
Cofactors: pyrroloquinoline quinone [Ketogulonicigenium vulgare]
Metals and ions: Ca2+ (required) [Ketogulonicigenium vulgare]
Localisation: membrane [Ketogulonicigenium vulgare]
Subunits: homodimer [Ketogulonicigenium vulgare]
Molecular weight: 117200 Da (calculated from amino acid sequence) [Ketogulonicigenium vulgare]
Crystal structure: hanging drop vapor diffusion method, using 1.7 M ammonium sulfate, 5 mM pyrroloquinoline quinone, 5 mM CaCl2, and 0.1 M pH 7.4 HEPES [Ketogulonicigenium vulgare]
Cloning: expressed in Escherichia coli codon plus cells [Ketogulonicigenium vulgare]
Purification: Ni-NTA column chromatography, HiTrap Q column chromatography, and Superdex 200 gel filtration [Ketogulonicigenium vulgare]
Names used: L-sorbose dehydrogenase [Ketogulonicigenium vulgare]; SDH [Ketogulonicigenium vulgare]

Gao, L.; Du, G.; Zhou, J.; Chen, J.; Liu, J. Characterization of a group of pyrroloquinoline quinone-dependent dehydrogenases that are involved in the conversion of L-sorbose to 2-keto-L-gulonic acid in Ketogulonicigenium vulgare WSH-001 (2013), Biotechnol. Prog., 29, 1398-1404.
Organisms: Ketogulonicigenium vulgare, Ketogulonicigenium vulgare WSH-001
Natural substrates and products: L-sorbose + 2,6-dichlorophenolindophenol -> L-sorbosone + reduced 2,6-dichlorophenolindophenol [Ketogulonicigenium vulgare, Ketogulonicigenium vulgare WSH-001]
Cofactors: pyrroloquinoline quinone [Ketogulonicigenium vulgare]
Cloning: expressed in Escherichia coli BL21(DE3) cells [Ketogulonicigenium vulgare]
Purification: HisTrap column chromatography, and Superdex 200 gel filtration [Ketogulonicigenium vulgare]
Names used: PQQ-dependent L-sorbose dehydrogenase [Ketogulonicigenium vulgare]; SDH [Ketogulonicigenium vulgare]

Chen, S.; Jia, N.; Ding, M.Z.; Yuan, Y.J. Comparative analysis of L-sorbose dehydrogenase by docking strategy for 2-keto-L-gulonic acid production in Ketogulonicigenium vulgare and Bacillus endophyticus consortium (2016), J. Ind. Microbiol. Biotechnol., 43, 1507-1516.
Organisms: Ketogulonicigenium vulgare, Ketogulonicigenium vulgare HKv604
Natural substrates and products: L-sorbose + acceptor -> L-sorbosone + reduced acceptor [Ketogulonicigenium vulgare, Ketogulonicigenium vulgare HKv604]
Cofactors: pyrroloquinoline quinone [Ketogulonicigenium vulgare]
Names used: L-sorbose dehydrogenase [Ketogulonicigenium vulgare]; SDH [Ketogulonicigenium vulgare]

Shan, X.; Liu, L.; Zeng, W.; Chen, J.; Zhou, J. High throughput screening platform for a FAD-dependent L-sorbose dehydrogenase (2020), Front. Bioeng. Biotechnol., 8, 194 .
Organisms: Gluconobacter oxydans, Gluconobacter oxydans WSH-004
Substrates and products: L-sorbose + acceptor -> 1-dehydro-L-sorbose + reduced acceptor [Gluconobacter oxydans, Gluconobacter oxydans WSH-004]
Cofactors: FAD (dependent on) [Gluconobacter oxydans]
Cloning: overexpression in Escherichia coli [Gluconobacter oxydans]
Application: synthesis (the enzyme (SDH) can be used to directly produce 2-keto-L-gulonic acid from L-sorbose with high substrate/product specificity. A platform strain suitable for highthroughput screening of SDH is constructed) [Gluconobacter oxydans]
Names used: SDH [Gluconobacter oxydans]